N-methyl-4-aminophenol
Homo sapiens, Comparative Toxicogenomics Database, MeSH C014112

N-methyl-4-aminophenol results in increased expression of mRNA:
- AKR1C2, CXCL8, CYP1A1, HMOX1, MT2A, TXN (PMID 20491607)
- ATF3, DNAJB4, GCLM (PMID 27965148)

N-methyl-4-aminophenol results in increased activity of promoter:
- AKR1C2 (PMID 21195160)

N-methyl-4-aminophenol affects the expression of mRNA:
- PDK4 (PMID 32870474)

Interactions in context:
- [[FMO1 protein co-treated with NADP] results in increased oxidation of 4-fluoro-N-methylaniline] which results in increased chemical synthesis of N-methyl-4-aminophenol (PMID 20369854)
- SLC7A11 gene SNP affects the susceptibility to N-methyl-4-aminophenol (PMID 25622337)

Effects on cell and tissue processes:
- N-methyl-4-aminophenol results in decreased cellular metabolic process, in Dopaminergic Neurons, Cell Line, Transformed (PMID 32870474)
- N-methyl-4-aminophenol results in increased keratinocyte activation, in Keratinocytes, Cell Line (PMID 26796489)
- N-methyl-4-aminophenol results in increased positive regulation of transcription from RNA polymerase II promoter in response to oxidative stress, in Keratinocytes, Cell Line (PMID 26796489, 32335162)
